Relations of Homo sapiens LDHD in Recon X, through Pathway Commons
These relations were computed from reaction records, so a cited paper may support only one of the underlying steps.

LDHD catalyses a step that follows the step catalysed by ALDH1A1 [PMID 2296157, 6487654, 11955284, 12127981, 15987839]; ALDH1A2 [PMID 2296157, 6487654, 11955284, 12127981, 15987839]; ALDH1A3 [PMID 2296157, 6487654, 11955284, 12127981, 15987839]; ALDH3A1 [PMID 2296157, 6487654, 11955284, 12127981, 15987839]; ALDH3A2 [PMID 2296157, 6487654, 11955284, 12127981, 15987839]; ALDH3B1 [PMID 2296157, 6487654, 11955284, 12127981, 15987839]; ALDH3B2 [PMID 2296157, 6487654, 11955284, 12127981, 15987839]; ALDH7A1 [PMID 2296157, 6487654, 11955284, 12127981, 15987839]; ALDH9A1 [PMID 2296157, 6487654, 11955284, 12127981, 15987839]; APRT [PMID 6014, 20958, 4383524, 4391087, 7107625, 7107626 and 5 more]; CAD [PMID 5635456, 6469715, 10347152, 14635115]; CYB5D1 [PMID 11955284, 12127981, 18831974]; GPT [PMID 11863375, 11955284, 12127981]; GPT2 [PMID 11863375, 11955284, 12127981]; HAGH [PMID 8550579, 11955284, 12127981, 15117945]; HPRT1 [PMID 6014, 20958, 4383524, 4391087, 7107625, 7107626 and 5 more]; LDHA [PMID 2440048, 11377399, 11955284, 12127981, 15240094]; LDHAL6A [PMID 2440048, 11377399, 11955284, 12127981, 15240094]; LDHAL6B [PMID 2440048, 11377399, 11955284, 12127981, 15240094]; LDHB [PMID 2440048, 11377399, 11955284, 12127981, 15240094]; ME1 [PMID 1993674, 11955284, 12127981]; MPST [PMID 4828222, 11955284, 12127981]; NME1 [PMID 8967971, 10585400, 11955284, 12127981]; NME1-NME2 [PMID 8967971, 10585400, 11955284, 12127981]; NME2 [PMID 8967971, 10585400, 11955284, 12127981].
LDHD catalyses a step that follows the step catalysed by NME3 [PMID 8967971, 10585400, 11955284, 12127981]; NME4 [PMID 8967971, 10585400, 11955284, 12127981]; NME5 [PMID 8967971, 10585400, 11955284, 12127981]; NME6 [PMID 8967971, 10585400, 11955284, 12127981]; NME7 [PMID 8967971, 10585400, 11955284, 12127981]; PKLR [PMID 8967971, 10585400, 11955284, 12127981]; PKM [PMID 8967971, 10585400, 11955284, 12127981]; SLC16A3 [PMID 7835905, 8476015, 9425115, 9508842, 9649795, 9786900 and 7 more]; SLC16A7 [PMID 7835905, 8476015, 9425115, 9508842, 9649795, 9786900 and 8 more]; SLC16A8 [PMID 7835905, 8476015, 9425115, 9508842, 9649795, 9786900 and 7 more]; SLC7A6 [PMID 11955284, 12127981, 12739169]; SLC7A9 [PMID 11955284, 12127981, 12739169]; TMEM54 [PMID 11955284, 12127981]; UEVLD [PMID 2440048, 11377399, 11955284, 12127981, 15240094].
LDHD catalyses a step that precedes the step catalysed by APRT [PMID 6014, 20958, 4383524, 4391087, 7107625, 7107626 and 5 more]; CAD [PMID 6469715, 10347152, 11955284, 12127981]; GPT [PMID 1931970, 11863375, 11955284, 12127981]; GPT2 [PMID 11863375, 11955284, 12127981]; HPRT1 [PMID 6014, 20958, 4383524, 4391087, 7107625, 7107626 and 5 more]; LDHA [PMID 2440048, 11276087, 11377399, 11955284, 12127981, 15240094]; LDHAL6A [PMID 2440048, 11377399, 11955284, 12127981, 15240094]; LDHAL6B [PMID 2440048, 11377399, 11955284, 12127981, 15240094]; LDHB [PMID 2440048, 11276087, 11377399, 11955284, 12127981, 15240094]; NME1 [PMID 1296212, 3003500, 4762917, 4797019, 4822504, 5059882 and 5 more]; NME1-NME2 [PMID 1296212, 3003500, 4762917, 4797019, 4822504, 5059882 and 5 more]; NME2 [PMID 1296212, 3003500, 4762917, 4797019, 4822504, 5059882 and 5 more]; NME3 [PMID 1296212, 3003500, 4762917, 4797019, 4822504, 5059882 and 5 more]; NME4 [PMID 1296212, 3003500, 4762917, 4797019, 4822504, 5059882 and 5 more]; NME5 [PMID 1296212, 3003500, 4762917, 4797019, 4822504, 5059882 and 5 more]; NME6 [PMID 1296212, 3003500, 4762917, 4797019, 4822504, 5059882 and 5 more]; NME7 [PMID 1296212, 3003500, 4762917, 4797019, 4822504, 5059882 and 5 more]; PKLR [PMID 1296212, 3003500, 4762917, 4797019, 4822504, 5059882 and 5 more]; PKM [PMID 1296212, 3003500, 4762917, 4797019, 4822504, 5059882 and 5 more]; SLC16A3 [PMID 7835905, 8476015, 9425115, 9508842, 9649795, 9786900 and 7 more]; SLC16A7 [PMID 7835905, 8476015, 9425115, 9508842, 9649795, 9786900 and 8 more]; SLC16A8 [PMID 7835905, 8476015, 9425115, 9508842, 9649795, 9786900 and 7 more]; SLC7A6 [PMID 11955284, 12127981, 12739169]; SLC7A9 [PMID 11955284, 12127981, 12739169]; UEVLD [PMID 2440048, 11377399, 11955284, 12127981, 15240094].
LDHD controls consumption of (R)-lactate [PMID 11955284, 12127981]; 3-hydroxypyruvate [PMID 5635456, 14635115]; glyoxylate [PMID 9038835, 9604807, 9783918, 12768081]; pyruvate [PMID 11955284, 12127981].
LDHD controls production of (R)-lactate [PMID 11955284, 12127981]; glycerate [PMID 5635456, 14635115]; oxalate(2-) [PMID 9038835, 9604807, 9783918, 12768081]; pyruvate [PMID 11955284, 12127981].